Ligand: NPC1161B
Type: synthetic organic

Targets:
1.  (plasmodium cynomolgi; P. cynomolgi infected primary rhesus hepatocyte assay, >90% inhibition of hypnozoites at 10µM; PMID 24366744)
2.  (plasmodium cynomolgi; P. cynomolgi infected primary rhesus hepatocyte assay, >90% inhibition of schizonts at 10µM; PMID 24366744)